Signalling family: Adhesion by Collagen/Integrin
Organism: Homo sapiens
Source: CellPhoneDB v5

Ligand -> receptor pairs (+ joins subunits):
COL6A6 -> ITGB1+ITGA10 (adhesion-adhesion)
COL6A6 -> ITGB1+ITGA11 (adhesion-adhesion)
COL6A6 -> ITGB1+ITGA1 (adhesion-adhesion)
COL6A6 -> ITGB1+ITGA2 (adhesion-adhesion)
COL6A5 -> ITGB1+ITGA10 (adhesion-adhesion)
COL6A5 -> ITGB1+ITGA11 (adhesion-adhesion)
COL6A5 -> ITGB1+ITGA1 (adhesion-adhesion)
COL6A5 -> ITGB1+ITGA2 (adhesion-adhesion)
COL1A1 -> ITGB1+ITGA10 (adhesion-adhesion)
COL1A1 -> ITGB1+ITGA11 (adhesion-adhesion)
COL1A1 -> ITGB1+ITGA1 (adhesion-adhesion)
COL1A1 -> ITGB1+ITGA2 (adhesion-adhesion)
COL2A1 -> ITGB1+ITGA10 (adhesion-adhesion)
COL2A1 -> ITGB1+ITGA11 (adhesion-adhesion)
COL2A1 -> ITGB1+ITGA1 (adhesion-adhesion)
COL2A1 -> ITGB1+ITGA2 (adhesion-adhesion)
COL3A1 -> ADGRG1 (adhesion-adhesion)
COL3A1 -> ITGB1+ITGA10 (adhesion-adhesion)
COL3A1 -> ITGB1+ITGA11 (adhesion-adhesion)
COL3A1 -> ITGB1+ITGA1 (adhesion-adhesion)
COL3A1 -> ITGB1+ITGA2 (adhesion-adhesion)
COL4A1 -> ADGRG6 (adhesion-adhesion)
COL4A1 -> ITGB1+ITGA10 (adhesion-adhesion)
COL4A1 -> ITGB1+ITGA11 (adhesion-adhesion)
COL4A1 -> ITGB1+ITGA1 (adhesion-adhesion)
COL4A1 -> ITGB1+ITGA2 (adhesion-adhesion)
COL5A2 -> ITGB1+ITGA10 (adhesion-adhesion)
COL5A2 -> ITGB1+ITGA11 (adhesion-adhesion)
COL5A2 -> ITGB1+ITGA1 (adhesion-adhesion)
COL5A2 -> ITGB1+ITGA2 (adhesion-adhesion)
COL1A2 -> ITGB1+ITGA10 (adhesion-adhesion)
COL1A2 -> ITGB1+ITGA11 (adhesion-adhesion)
COL1A2 -> ITGB1+ITGA1 (adhesion-adhesion)
COL1A2 -> ITGB1+ITGA2 (adhesion-adhesion)
COL4A2 -> ADGRG6 (adhesion-adhesion)
COL4A2 -> ITGB1+ITGA10 (adhesion-adhesion)
COL4A2 -> ITGB1+ITGA11 (adhesion-adhesion)
COL4A2 -> ITGB1+ITGA1 (adhesion-adhesion)
COL4A2 -> ITGB1+ITGA2 (adhesion-adhesion)
COL11A1 -> ITGB1+ITGA10 (adhesion-adhesion)
COL11A1 -> ITGB1+ITGA11 (adhesion-adhesion)
COL11A1 -> ITGB1+ITGA1 (adhesion-adhesion)
COL11A1 -> ITGB1+ITGA2 (adhesion-adhesion)
COL6A1 -> ITGB1+ITGA10 (adhesion-adhesion)
COL6A1 -> ITGB1+ITGA11 (adhesion-adhesion)
COL6A1 -> ITGB1+ITGA1 (adhesion-adhesion)
COL6A1 -> ITGB1+ITGA2 (adhesion-adhesion)
COL6A2 -> ITGB1+ITGA10 (adhesion-adhesion)
COL6A2 -> ITGB1+ITGA11 (adhesion-adhesion)
COL6A2 -> ITGB1+ITGA1 (adhesion-adhesion)
COL6A2 -> ITGB1+ITGA2 (adhesion-adhesion)
COL6A3 -> ITGB1+ITGA10 (adhesion-adhesion)
COL6A3 -> ITGB1+ITGA11 (adhesion-adhesion)
COL6A3 -> ITGB1+ITGA1 (adhesion-adhesion)
COL6A3 -> ITGB1+ITGA2 (adhesion-adhesion)
COL11A2 -> ITGB1+ITGA10 (adhesion-adhesion)
COL11A2 -> ITGB1+ITGA11 (adhesion-adhesion)
COL11A2 -> ITGB1+ITGA1 (adhesion-adhesion)
COL11A2 -> ITGB1+ITGA2 (adhesion-adhesion)
COL9A1 -> ITGB1+ITGA10 (adhesion-adhesion)
COL9A1 -> ITGB1+ITGA11 (adhesion-adhesion)
COL9A1 -> ITGB1+ITGA1 (adhesion-adhesion)
COL9A1 -> ITGB1+ITGA2 (adhesion-adhesion)
COL5A1 -> ITGB1+ITGA10 (adhesion-adhesion)
COL5A1 -> ITGB1+ITGA11 (adhesion-adhesion)
COL5A1 -> ITGB1+ITGA1 (adhesion-adhesion)
COL5A1 -> ITGB1+ITGA2 (adhesion-adhesion)
COL8A2 -> ITGB1+ITGA10 (adhesion-adhesion)
COL8A2 -> ITGB1+ITGA11 (adhesion-adhesion)
COL8A2 -> ITGB1+ITGA1 (adhesion-adhesion)
COL8A2 -> ITGB1+ITGA2 (adhesion-adhesion)
COL5A3 -> ITGB1+ITGA10 (adhesion-adhesion)
COL5A3 -> ITGB1+ITGA11 (adhesion-adhesion)
COL5A3 -> ITGB1+ITGA1 (adhesion-adhesion)
COL5A3 -> ITGB1+ITGA2 (adhesion-adhesion)
COL8A1 -> ITGB1+ITGA10 (adhesion-adhesion)
COL8A1 -> ITGB1+ITGA11 (adhesion-adhesion)
COL8A1 -> ITGB1+ITGA1 (adhesion-adhesion)
COL8A1 -> ITGB1+ITGA2 (adhesion-adhesion)
COL4A5 -> ADGRG6 (adhesion-adhesion)
COL4A5 -> ITGB1+ITGA10 (adhesion-adhesion)
COL4A5 -> ITGB1+ITGA11 (adhesion-adhesion)
COL4A5 -> ITGB1+ITGA1 (adhesion-adhesion)
COL4A5 -> ITGB1+ITGA2 (adhesion-adhesion)
COL15A1 -> ITGB1+ITGA10 (adhesion-adhesion)
COL15A1 -> ITGB1+ITGA11 (adhesion-adhesion)
COL15A1 -> ITGB1+ITGA1 (adhesion-adhesion)
COL15A1 -> ITGB1+ITGA2 (adhesion-adhesion)
COL18A1 -> ITGB1+ITGA10 (adhesion-adhesion)
COL18A1 -> ITGB1+ITGA11 (adhesion-adhesion)
COL18A1 -> ITGB1+ITGA1 (adhesion-adhesion)
COL18A1 -> ITGB1+ITGA2 (adhesion-adhesion)
COL4A4 -> ADGRG6 (adhesion-adhesion)
COL4A4 -> ITGB1+ITGA10 (adhesion-adhesion)
COL4A4 -> ITGB1+ITGA11 (adhesion-adhesion)
COL4A4 -> ITGB1+ITGA1 (adhesion-adhesion)
COL4A4 -> ITGB1+ITGA2 (adhesion-adhesion)
COL4A3 -> ADGRG6 (adhesion-adhesion)
COL4A3 -> ITGB1+ITGA10 (adhesion-adhesion)
COL4A3 -> ITGB1+ITGA11 (adhesion-adhesion)
COL4A3 -> ITGB1+ITGA1 (adhesion-adhesion)
COL4A3 -> ITGB1+ITGA2 (adhesion-adhesion)
COL7A1 -> ITGB1+ITGA10 (adhesion-adhesion)
COL7A1 -> ITGB1+ITGA11 (adhesion-adhesion)
COL7A1 -> ITGB1+ITGA1 (adhesion-adhesion)
COL7A1 -> ITGB1+ITGA2 (adhesion-adhesion)
COL10A1 -> ITGB1+ITGA10 (adhesion-adhesion)
COL10A1 -> ITGB1+ITGA11 (adhesion-adhesion)
COL10A1 -> ITGB1+ITGA1 (ligand-receptor)
COL10A1 -> ITGB1+ITGA2 (adhesion-adhesion)
COL14A1 -> ITGB1+ITGA10 (adhesion-adhesion)
COL14A1 -> ITGB1+ITGA11 (adhesion-adhesion)
COL14A1 -> ITGB1+ITGA1 (adhesion-adhesion)
COL14A1 -> ITGB1+ITGA2 (adhesion-adhesion)
COL16A1 -> ITGB1+ITGA10 (adhesion-adhesion)
COL16A1 -> ITGB1+ITGA11 (adhesion-adhesion)
COL16A1 -> ITGB1+ITGA1 (adhesion-adhesion)
COL16A1 -> ITGB1+ITGA2 (adhesion-adhesion)
COL4A6 -> ADGRG6 (adhesion-adhesion)
COL4A6 -> ITGB1+ITGA10 (adhesion-adhesion)
COL4A6 -> ITGB1+ITGA11 (adhesion-adhesion)
COL4A6 -> ITGB1+ITGA1 (adhesion-adhesion)
COL4A6 -> ITGB1+ITGA2 (adhesion-adhesion)
COL9A3 -> ITGB1+ITGA10 (adhesion-adhesion)
COL9A3 -> ITGB1+ITGA11 (adhesion-adhesion)
COL9A3 -> ITGB1+ITGA1 (adhesion-adhesion)
COL9A3 -> ITGB1+ITGA2 (adhesion-adhesion)
COL9A2 -> ITGB1+ITGA10 (adhesion-adhesion)
COL9A2 -> ITGB1+ITGA11 (adhesion-adhesion)
COL9A2 -> ITGB1+ITGA1 (adhesion-adhesion)
COL9A2 -> ITGB1+ITGA2 (adhesion-adhesion)
COL19A1 -> ITGB1+ITGA10 (adhesion-adhesion)
COL19A1 -> ITGB1+ITGA11 (adhesion-adhesion)
COL19A1 -> ITGB1+ITGA1 (adhesion-adhesion)
COL19A1 -> ITGB1+ITGA2 (adhesion-adhesion)
COL24A1 -> ITGB1+ITGA10 (adhesion-adhesion)
COL24A1 -> ITGB1+ITGA11 (adhesion-adhesion)
COL24A1 -> ITGB1+ITGA1 (adhesion-adhesion)
COL24A1 -> ITGB1+ITGA2 (adhesion-adhesion)
COL28A1 -> ITGB1+ITGA10 (adhesion-adhesion)
COL28A1 -> ITGB1+ITGA11 (adhesion-adhesion)
COL28A1 -> ITGB1+ITGA1 (adhesion-adhesion)
COL28A1 -> ITGB1+ITGA2 (adhesion-adhesion)
COL13A1 -> ITGB1+ITGA10 (adhesion-adhesion)
COL13A1 -> ITGB1+ITGA11 (adhesion-adhesion)
COL13A1 -> ITGB1+ITGA1 (adhesion-adhesion)
COL13A1 -> ITGB1+ITGA2 (adhesion-adhesion)
COL27A1 -> ITGB1+ITGA10 (adhesion-adhesion)
COL27A1 -> ITGB1+ITGA11 (adhesion-adhesion)
COL27A1 -> ITGB1+ITGA1 (adhesion-adhesion)
COL27A1 -> ITGB1+ITGA2 (adhesion-adhesion)
COL22A1 -> ITGB1+ITGA10 (adhesion-adhesion)
COL22A1 -> ITGB1+ITGA11 (adhesion-adhesion)
COL22A1 -> ITGB1+ITGA1 (adhesion-adhesion)
COL22A1 -> ITGB1+ITGA2 (adhesion-adhesion)
COL26A1 -> ITGB1+ITGA10 (adhesion-adhesion)
COL26A1 -> ITGB1+ITGA11 (adhesion-adhesion)
COL26A1 -> ITGB1+ITGA1 (adhesion-adhesion)
COL26A1 -> ITGB1+ITGA2 (adhesion-adhesion)
COL21A1 -> ITGB1+ITGA10 (adhesion-adhesion)
COL21A1 -> ITGB1+ITGA11 (adhesion-adhesion)
COL21A1 -> ITGB1+ITGA1 (adhesion-adhesion)
COL21A1 -> ITGB1+ITGA2 (adhesion-adhesion)
COL12A1 -> ITGB1+ITGA10 (adhesion-adhesion)
COL12A1 -> ITGB1+ITGA11 (adhesion-adhesion)
COL12A1 -> ITGB1+ITGA1 (adhesion-adhesion)
COL12A1 -> ITGB1+ITGA2 (adhesion-adhesion)
COL20A1 -> ITGB1+ITGA10 (adhesion-adhesion)
COL20A1 -> ITGB1+ITGA11 (adhesion-adhesion)
COL20A1 -> ITGB1+ITGA1 (adhesion-adhesion)
COL20A1 -> ITGB1+ITGA2 (adhesion-adhesion)
COL17A1 -> ITGB1+ITGA10 (adhesion-adhesion)
COL17A1 -> ITGB1+ITGA11 (adhesion-adhesion)
COL17A1 -> ITGB1+ITGA1 (adhesion-adhesion)
COL17A1 -> ITGB1+ITGA2 (adhesion-adhesion)

Ligand-side genes: COL10A1 (Collagen alpha-1(X) chain); COL11A1 (Collagen alpha-1(XI) chain); COL11A2 (Collagen alpha-2(XI) chain); COL12A1 (Collagen alpha-1(XII) chain); COL13A1 (Collagen alpha-1(XIII) chain); COL14A1 (Collagen alpha-1(XIV) chain); COL15A1 (Collagen alpha-1(XV) chain); COL16A1 (Collagen alpha-1(XVI) chain); COL17A1 (Collagen alpha-1(XVII) chain); COL18A1 (Collagen alpha-1(XVIII) chain); COL19A1 (Collagen alpha-1(XIX) chain); COL1A1 (Collagen alpha-1(I) chain); COL1A2 (Collagen alpha-2(I) chain); COL20A1 (Collagen alpha-1(XX) chain); COL21A1 (Collagen alpha-1(XXI) chain); COL22A1 (Collagen alpha-1(XXII) chain); COL24A1 (Collagen alpha-1(XXIV) chain); COL26A1 (Collagen alpha-1(XXVI) chain); COL27A1 (Collagen alpha-1(XXVII) chain); COL28A1 (Collagen alpha-1(XXVIII) chain); COL2A1 (Collagen alpha-1(II) chain); COL3A1 (Collagen alpha-1(III) chain); COL4A1 (Collagen alpha-1(IV) chain); COL4A2 (Collagen alpha-2(IV) chain); COL4A3 (Collagen alpha-3(IV) chain); COL4A4 (Collagen alpha-4(IV) chain); COL4A5 (Collagen alpha-5(IV) chain); COL4A6 (Collagen alpha-6(IV) chain); COL5A1 (Collagen alpha-1(V) chain); COL5A2 (Collagen alpha-2(V) chain); COL5A3 (Collagen alpha-3(V) chain); COL6A1 (Collagen alpha-1(VI) chain); COL6A2 (Collagen alpha-2(VI) chain); COL6A3 (Collagen alpha-3(VI) chain); COL6A5 (Collagen alpha-5(VI) chain); COL6A6 (Collagen alpha-6(VI) chain); COL7A1 (Collagen alpha-1(VII) chain); COL8A1 (Collagen alpha-1(VIII) chain); COL8A2 (Collagen alpha-2(VIII) chain); COL9A1 (Collagen alpha-1(IX) chain); COL9A2 (Collagen alpha-2(IX) chain); COL9A3 (Collagen alpha-3(IX) chain)
Receptor genes: ADGRG1 (Adhesion G protein-coupled receptor G1); ADGRG6 (Adhesion G protein-coupled receptor G6); ITGA1 (Integrin alpha-1); ITGA10 (Integrin alpha-10); ITGA11 (Integrin alpha-11); ITGA2 (Integrin alpha-2); ITGB1 (Integrin beta-1)